Reaction: Periplasmic O antigen group O:57 polysaccharide with a long chain length (25 repeat units) (MNXM1092380) + 24 undecaprenyl diphosphate (MNXM1364680) = 25 Periplasmic O antigen group O:57 repeat unit on undecaprenyl diphosphate carrier (MNXM1094362)
Not balanced or not checked.
Compounds:
- Periplasmic O antigen group O:57 polysaccharide with a long chain length (25 repeat units) (MNXM1092380; biggM:OA57__L)
- undecaprenyl diphosphate (MNXM1364680; chebi:53042), C55H92O7P2, charge 0, SMILES CC(C)=CCCC(C)=CCCC(C)=CCCC(C)=CCCC(C)=CCCC(C)=CCCC(C)=CCCC(C)=CCCC(C)=CCCC(C)=CCCC(C)=CCOP(=O)(O)OP(=O)(O)O
- Periplasmic O antigen group O:57 repeat unit on undecaprenyl diphosphate carrier (MNXM1094362; biggM:udcdpgalnac_a1_3_glc_a1_4_rmn_a1_2_rmn_b1_2_glcnac)

The same reaction in each source database:
- BiGG: 24 Undecaprenyl diphosphate + Periplasmic O antigen group O:57 polysaccharide with a long chain length (25 repeat units) = 25 Periplasmic O antigen group O:57 repeat unit on undecaprenyl diphosphate carrier

Names: O-antigen group O:57 polymerase yielding a long O antigen chain length (25 repeat units)

Source identifiers: BiGG OA57PL
MetaNetX MNXR160045
